Fluoropyrimidine activity
Bos taurus pathway, WikiPathways WP3275
This pathway was inferred from Homo sapiens pathway WP1601 with a 89.0% conversion rate.
Classified as: drug pathway; hepatocyte; cancer; cancer pathway

The main mechanism of 5-FU activation is conversion to fluorodeoxyuridine monophosphate (FdUMP) which inhibits the enzyme thymidylate synthase (TYMS), an important part of the folate-homocysteine cycle and purine and pyrimidine synthesis The conversion of 5-FU to FdUMP can occur via thymidylate phosphorylase (TYMP) to fluorodeoxyuridine (FUDR) and then by the action of thymidine kinase to FdUMP or indirectly via fluorouridine monophosphate (FUMP) or fluroridine (FUR) to fluorouridine diphosphate (FUDP) and then ribonucleotide reductase action to FdUDP and FdUMP. FUDP and FdUDP can also be converted to FUTP and FdUTP and incorporated into RNA and DNA respectively which also contributes to the pharmacodynamic actions of fluoropyrimidines.

Sources: PharmGKB:Fluoropyrimidine Pharmacokinetics, PharmGKB:Fluoropyrimidine Pharmacodynamics, Wikipedia:Fluorouracil.

Steps of the pathway:
- Capecitabine is converted to 5-dFCR (catalysed by (CES1, CES2))
- 5-dFCR is converted to 5-dFUR (catalysed by CDA)
- 5-dFUR is converted to 5-FU (catalysed by (UPP2, UPP1, TYMP))
- 5-FU leads to 5-fluorouracil (5-FU) (catalysed by (ABCG2, ABCC4))
- 5-FU is converted to DHFU (catalysed by DPYD)
- 5-FU is converted to FUDR (catalysed by TYMP)
- 5-FU is converted to FUMP (catalysed by (UMPS, PPAT))
- 5-FU is converted to FUR (catalysed by (UPP1, UPP2))
- 5-fluorouracil (5-FU) leads to 5-FU (catalysed by SLC22A7)
- DHFU is converted to FUPA (catalysed by DPYS)
- FUPA is converted to FBAL (catalysed by UPB1)
- FUDR is converted to FdUMP (catalysed by TK1)
- FdUMP leads to FdUMP (dashed line)
- FdUMP inhibits TYMS
- FUMP is converted to FUDP
- FUDP is converted to FdUDP (catalysed by (RRM1, RRM2))
- FUDP is converted to FUTP
- FdUDP is converted to FdUMP
- FdUDP is converted to FdUTP
- FdUTP leads to FdUTP (dashed line)
- FdUTP leads to DNA Incorporation (dashed line)
- DNA Incorporation leads to [Apoptosis]
- FUTP leads to FUTP (dashed line)
- FUTP leads to RNA Incorporation (dashed line)
- RNA Incorporation leads to [Apoptosis]
- FUR is converted to FUMP (catalysed by (UCK1, UCK2))
- Tegafur is converted to 5-hydroxytegafur (catalysed by CYP2A6 (CYP2A13))
- 5-hydroxytegafur is converted to 5-FU
- Leucovorin stimulates TYMS
- dUMP is converted to dTMP (catalysed by TYMS)
- [DNA Repair] leads to DNA Incorporation
- 5,10-Methylenetetrahydrofolate is converted to Dihydrofolate
- MIR29C inhibits TDG (PMID 18390668)
- 5-FU leads to 5-FU (catalysed by (ABCC5, ABCC3, ABCC4))
- 5-FU leads to 5-FU (catalysed by SLC29A1)

Also drawn, without a connecting line: (DHFR, FPGS, MTHFR, [Folate Cycle], GGH)

Gene products (33): UPP1, TK1, SLC22A7, ABCC5, DHFR, CDA, TDG, ABCC3, UPP2, DPYD, MIR29C, FPGS, ABCC4, SMUG1, TYMS, MTHFR, DPYS, RRM1, UMPS, UCK1, XRCC3, ERCC2, CES1, UCK2, GGH, CYP2A13, ABCG2, TP53, RRM2, SLC29A1, UPB1, PPAT, CES2

Small molecules: 5-fluorouracil (5-FU) (CHEBI:46345), Capecitabine (CHEBI:31348), FUR, 5-dFUR, dTMP (HMDB0001056), FUTP (Chemspider 8430967), FUPA, FdUTP, 5-hydroxytegafur, Tegafur (Chemspider 5193), Leucovorin, dUMP (HMDB0001409), 5-FU (CHEBI:46345), FUDP, FUMP (CAS 796-66-7), FBAL, FUTP, 5,10-Methylenetetrahydrofolate (Chemspider 97272), FdUDP, Dihydrofolate (HMDB0001056), FUDR, FdUMP, 5-dFCR, DHFU

Linked pathways: DNA Repair; Folate Cycle; Apoptosis
Diagram labels: Apical membrane; Liver cell; Reuptake; Basolateral membrane; Efflux Drug resistance; Cancer cell
Literature for components:
- Capecitabine: PMID 9849491
- 5-dFUR: PMID 11956089
- 5-hydroxytegafur: PMID 18172246
- SLC22A7: PMID 15901346
- DHFR: PMID 15814641
- Leucovorin: PMID 18035049
- SMUG1: PMID 17283124
- TYMS: PMID 15638735, 19402749, 16267625, 17716232, 18607850
- MTHFR: PMID 19144510
- [DNA Repair]: PMID 17549067, 18267032, 18357466
- [Folate Cycle]: PMID 19093176
- ABCG2: PMID 18820913, 18837291
- TP53: PMID 18498133
- SLC29A1: PMID 18992248, 17695509
- DHFU: PMID 14555507, 1272473, 18075467
References:
- Wang W et al. (2004) Mechanistic and predictive profiling of 5-Fluorouracil resistance in human cancer cells. Cancer Res. PMID 15548681
- Farrell JJ et al. (2009) Human equilibrative nucleoside transporter 1 levels predict response to gemcitabine in patients with pancreatic cancer. Gastroenterology. PMID 18992248
- Diasio RB et al. (1989) Clinical pharmacology of 5-fluorouracil. Clin Pharmacokinet. PMID 2656050
- Hagmann W et al. (2009) ATP-binding cassette C transporters in human pancreatic carcinoma cell lines. Upregulation in 5-fluorouracil-resistant cells. Pancreatology. PMID 19077464
- Kidd EA et al. (2005) Variance in the expression of 5-Fluorouracil pathway genes in colorectal cancer. Clin Cancer Res. PMID 15814641
- Sobrero AF et al. (1997) Fluorouracil in colorectal cancer--a tale of two drugs: implications for biochemical modulation. J Clin Oncol. PMID 8996164
- De Angelis PM et al. (2006) Cellular response to 5-fluorouracil (5-FU) in 5-FU-resistant colon cancer cell lines during treatment and recovery. Mol Cancer. PMID 16709241
- Miwa M et al. (1998) Design of a novel oral fluoropyrimidine carbamate, capecitabine, which generates 5-fluorouracil selectively in tumours by enzymes concentrated in human liver and cancer tissue. Eur J Cancer. PMID 9849491
- Yuan J et al. (2009) Role of BCRP as a biomarker for predicting resistance to 5-fluorouracil in breast cancer. Cancer Chemother Pharmacol. PMID 18820913
- An Q et al. (2007) 5-Fluorouracil incorporated into DNA is excised by the Smug1 DNA glycosylase to reduce drug cytotoxicity. Cancer Res. PMID 17283124
- Boyer J et al. (2006) Pharmacogenomic identification of novel determinants of response to chemotherapy in colon cancer. Cancer Res. PMID 16510598
- Behera RK et al. (2009) Expression profiling of nucleotide metabolism-related genes in human breast cancer cells after treatment with 5-fluorouracil. Cancer Invest. PMID 19219653
- Thomas HR et al. (2007) Genetic regulation of dihydropyrimidinase and its possible implication in altered uracil catabolism. Pharmacogenet Genomics. PMID 18075467
- Sengupta S et al. (2008) MicroRNA 29c is down-regulated in nasopharyngeal carcinomas, up-regulating mRNAs encoding extracellular matrix proteins. Proc Natl Acad Sci U S A. PMID 18390668
- Jensen SA et al. (2008) Prognostic significance of numeric aberrations of genes for thymidylate synthase, thymidine phosphorylase and dihydrofolate reductase in colorectal cancer. Acta Oncol. PMID 18607850
- van Kuilenburg AB et al. (2003) Dihydropyrimidinase deficiency and severe 5-fluorouracil toxicity. Clin Cancer Res. PMID 14555507
- Cao D et al. (2002) Uridine phosphorylase (-/-) murine embryonic stem cells clarify the key role of this enzyme in the regulation of the pyrimidine salvage pathway and in the activation of fluoropyrimidines. Cancer Res. PMID 11956089
- Kunz C et al. (2009) Base excision by thymine DNA glycosylase mediates DNA-directed cytotoxicity of 5-fluorouracil. PLoS Biol. PMID 19402749
- Gusella M et al. (2007) G>C SNP of thymidylate synthase with respect to colorectal cancer. Pharmacogenomics. PMID 17716232
- Huang ZH et al. (2008) Prognostic role of p53 codon 72 polymorphism in gastric cancer patients treated with fluorouracil-based adjuvant chemotherapy. J Cancer Res Clin Oncol. PMID 18357466
- Humeniuk R et al. (2009) Decreased levels of UMP kinase as a mechanism of fluoropyrimidine resistance. Mol Cancer Ther. PMID 19383847
- Kobayashi Y et al. (2005) Transport mechanism and substrate specificity of human organic anion transporter 2 (hOat2 [SLC22A7]). J Pharm Pharmacol. PMID 15901346
- Nordgard SH et al. (2008) Pathway based analysis of SNPs with relevance to 5-FU therapy: relation to intratumoral mRNA expression and survival. Int J Cancer. PMID 18498133
- Longley DB et al. (1976) Incorporation of 3H-dibromodulcitol and 3H-dianhydrodulcitol into ascites tumor cells. Autoradiographic study. Neoplasma. PMID 1272473
- De Mattia E et al. (2009) C677T and A1298C MTHFR polymorphisms, a challenge for antifolate and fluoropyrimidine-based therapy personalisation. Eur J Cancer. PMID 19144510
- Sakamoto E et al. (2008) Folylpolyglutamate synthase and gamma-glutamyl hydrolase regulate leucovorin-enhanced 5-fluorouracil anticancer activity. Biochem Biophys Res Commun. PMID 18035049
- Gmeiner WH (2005) Novel chemical strategies for thymidylate synthase inhibition. Curr Med Chem. PMID 15638735
- Wu X et al. (2006) Genetic variations in radiation and chemotherapy drug action pathways predict clinical outcomes in esophageal cancer. J Clin Oncol. PMID 16785472
- Tsujie M et al. (2007) Human equilibrative nucleoside transporter 1, as a predictor of 5-fluorouracil resistance in human pancreatic cancer. Anticancer Res. PMID 17695509
- Ruzzo A et al. (2008) Pharmacogenetic profiling in patients with advanced colorectal cancer treated with first-line FOLFIRI chemotherapy. Pharmacogenomics J. PMID 17549067
- Marsh S (2005) Thymidylate synthase pharmacogenetics. Invest New Drugs. PMID 16267625
- Huang MY et al. (2008) ERCC2 2251A>C genetic polymorphism was highly correlated with early relapse in high-risk stage II and stage III colorectal cancer patients: a preliminary study. BMC Cancer. PMID 18267032
- Yuan JH et al. (2008) Breast cancer resistance protein expression and 5-fluorouracil resistance. Biomed Environ Sci. PMID 18837291
- Iacopetta B et al. (2008) Predicting clinical outcome of 5-fluorouracil-based chemotherapy for colon cancer patients: is the CpG island methylator phenotype the 5-fluorouracil-responsive subgroup? Int J Clin Oncol. PMID 19093176
- Peters EJ et al. (2009) Association of thymidylate synthase variants with 5-fluorouracil cytotoxicity. Pharmacogenet Genomics. PMID 19339911
- Karasawa H et al. (2009) Down-regulation of cIAP2 enhances 5-FU sensitivity through the apoptotic pathway in human colon cancer cells. Cancer Sci. PMID 19302291
- Yen-Revollo JL et al. (2008) Can inhibiting dihydropyrimidine dehydrogenase limit hand-foot syndrome caused by fluoropyrimidines? Clin Cancer Res. PMID 18172246